A compound

## Reactions
- N(omega)-Methyl-L-arginine + NADH + H+ + Oxygen <=> this compound + NAD+ + H2O (R12922, EC 1.14.13.250)
- this compound + NADH + H+ + Oxygen <=> N(delta),N'(omega)-Dihydroxy-N(omega)-methyl-L-arginine + NAD+ + H2O (R12923, EC 1.14.13.250)

This compound is N(delta)-Hydroxy-N(omega)-methyl-L-arginine.
KEGG compound C22419
